Curated chemical-gene interactions, Comparative Toxicogenomics Database
Organism: Bos taurus

Effects on cell and tissue processes:
- the compound promotes the reaction [Cadmium results in decreased cell population proliferation], in Aorta, Endothelial Cells, Cells, Cultured (PMID 25420466)

Compound: Heparitin Sulfate (MeSH D006497)
